Organism: Mycobacterium avium (strain 104)

Regulator: Arginine repressor, gene argR (MAV_3113), UniProt A0QHA9
  Location: Cytoplasm
  Function: Regulates arginine biosynthesis genes.

Sub-pathway: L-arginine from L-ornithine and carbamoyl phosphate
Step 1 of 3: Ornithine carbamoyltransferase, gene argF (MAV_3114), UniProt A0QHB0, EC 2.1.3.3
  carbamoyl phosphate + L-ornithine = L-citrulline + phosphate + H(+) [RHEA:19513]
  Location: Cytoplasm
  Evidence for the pathway: by sequence model
Step 2 of 3: Argininosuccinate synthase, gene argG (MAV_3112), UniProt A0QHA8, EC 6.3.4.5
  L-citrulline + L-aspartate + ATP = 2-(N(omega)-L-arginino)succinate + AMP + diphosphate + H(+) [RHEA:10932]
  Location: Cytoplasm
  Evidence for the pathway: by sequence model
Step 3 of 3: Argininosuccinate lyase, gene argH (MAV_3111), UniProt A0QHA7, EC 4.3.2.1
  2-(N(omega)-L-arginino)succinate = fumarate + L-arginine [RHEA:24020]
  Location: Cytoplasm
  Evidence for the pathway: by sequence model

Sub-pathway: N(2)-acetyl-L-ornithine from L-glutamate
Step 2 of 4: Acetylglutamate kinase, gene argB (MAV_3116), UniProt A0QHB2, EC 2.7.2.8
  N-acetyl-L-glutamate + ATP = N-acetyl-L-glutamyl 5-phosphate + ADP [RHEA:14629]
  Location: Cytoplasm
  Function: Catalyzes the ATP-dependent phosphorylation of N-acetyl-L-glutamate.
  Evidence for the pathway: by sequence model
Step 3 of 4: N-acetyl-gamma-glutamyl-phosphate reductase, gene argC (MAV_3118), UniProt A0QHB4, EC 1.2.1.38
  N-acetyl-L-glutamate 5-semialdehyde + phosphate + NADP(+) = N-acetyl-L-glutamyl 5-phosphate + NADPH + H(+) [RHEA:21588]
  Location: Cytoplasm
  Function: Catalyzes the NADPH-dependent reduction of N-acetyl-5-glutamyl phosphate to yield N-acetyl-L-glutamate 5-semialdehyde.
  Evidence for the pathway: by sequence model

Pathway: L-arginine biosynthesis (amino-acid biosynthesis) in Mycobacterium avium (strain 104).
